Organism: Ectopseudomonas mendocina (strain ymp) (Pseudomonas mendocina)

Member: Glycerol-3-phosphate dehydrogenase [NAD(P)+], gene gpsA (Pmen_2467), UniProt A4XV57, EC 1.1.1.94
  dihydroxyacetone phosphate + NADH + H(+) => sn-glycerol 3-phosphate + NAD(+) [RHEA:11092]
  dihydroxyacetone phosphate + NADPH + H(+) => sn-glycerol 3-phosphate + NADP(+) [RHEA:11096]
  Location: Cytoplasm
  Evidence for the pathway: by sequence model

Pathway: glycerophospholipid metabolism (membrane lipid metabolism) in Ectopseudomonas mendocina (strain ymp) (Pseudomonas mendocina).
